12 reactions in ModelSEED biochemistry, ordered through shared intermediates.

1. NADH + O2 + H+ + Fluorene => H2O + NAD + 9-Fluorenol
  fluorene,NADH:oxygen oxidoreductase, rxn11654; EC 1.14.-.-, 1.14.12.-, 1.14.12.12
2. 9-Fluorenol + 2 NAD-P-OR-NOP <=> 9-Fluorenone + 2 NADH-P-OR-NOP
  fluoren-9-ol dehydrogenase, rxn19019; EC 1.1.1.256
3. O2 + 2 H+ + 9-Fluorenone => 1-Hydro-1,1a-dihydroxy-9-fluorenone
  R07799, rxn07606; EC 1.14.12.-
4. H2O + NAD + 1-Hydro-1,1a-dihydroxy-9-fluorenone => NADH + 2 H+ + 2,3-Dihydroxy-2'-carboxybiphenyl
  RXN-2502.c, rxn23793
5. O2 + 2,3-Dihydroxy-2'-carboxybiphenyl => H+ + 2-hydroxy-6-(2-carboxyphenyl)-6-oxo-2,4-hexadienoate
  RXN-2505.c, rxn23794
6. H2O + 2-hydroxy-6-(2-carboxyphenyl)-6-oxo-2,4-hexadienoate => H+ + Oxopent-4-enoate + Phthalate
  RXN-2506.c, rxn23795; dG'0 -12.3 +/- 0.6 kcal/mol (eQuilibrator)
7. Oxopent-4-enoate <=> 2-keto-4-pentenoate
  RXN-7282.c, rxn24278; dG'0 -4.5 +/- 0.4 kcal/mol (eQuilibrator)
8. 2-keto-4-pentenoate <=> (2Z)-2-hydroxypenta-2,4-dienoate
  unnamed reaction, rxn42984; dG'0 4.5 +/- 0.4 kcal/mol (eQuilibrator)
9. 2 NADP + 9-Fluorenol <=> 2 NADPH + 9-Fluorenone
  fluoren-9-ol dehydrogenase, rxn35681; EC 1.1.1.256; dG'0 15.7 +/- 0.5 kcal/mol (eQuilibrator)
10. NADH + O2 + H+ + 9-Fluorenone => NAD + 1-Hydro-1,1a-dihydroxy-9-fluorenone
  unnamed reaction, rxn39863
11. 2 NAD + 9-Fluorenol <=> 2 NADH + 9-Fluorenone
  fluoren-9-ol dehydrogenase, rxn35682; EC 1.1.1.256; dG'0 15.7 +/- 0.5 kcal/mol (eQuilibrator)
12. 9-Fluorenol + NAD-P-OR-NOP <=> H+ + 9-Fluorenone + NADH-P-OR-NOP
  unnamed reaction, rxn45333; EC 1.1.1.256

Name of this MetaCyc pathway: fluorene degradation I
Classes: Fluorene Degradation; Aromatic Compound Degradation; Degradation/Utilization/Assimilation